Pathway: maltose degradation
Organism: Enterococcus faecalis (strain TX4000 / JH2-2)

Class: Glycan degradation

Member: Maltose phosphorylase, gene malP, UniProt E6ENP7, EC 2.4.1.8
  D-maltose + phosphate = beta-D-glucose 1-phosphate + D-glucose [RHEA:21116] PMID:23490043
  Function: Catalyzes the phosphorolysis of maltose, leading to the formation of glucose and glucose 1-P. Does not have maltose 6'-P phosphorylase activity. Plays an important role in the metabolism of maltose taken up via the bacterial phosphotransferase system (PTS).
